SLC25A20
Organism: Homo sapiens
Identifier: O43772
Protein name: Mitochondrial carnitine/acylcarnitine carrier protein

Regulation collected from pathway and interaction resources:
- Signalling regulators without a cited paper, each activates SLC25A20: PPARA [Wang]
- PPARA (Peroxisome proliferator-activated receptor alpha) induces transcription of SLC25A20 [ExTRI, GEREDB, HOCOMOCO, NTNU.Curated, SIGNOR, TRRUST, DoRothEA confidence C; PMID 19577614, 19748481]
- AR (Androgen receptor) regulates transcription of SLC25A20 [HTRIdb; PMID 20610535]
- PPARD (Peroxisome proliferator-activated receptor delta) induces transcription of SLC25A20 [SIGNOR; PMID 19577614]
- SP1 (Transcription factor Sp1) induces transcription of SLC25A20 [TRRUST, DoRothEA confidence D; PMID 21130740]
- Binding partners, no direction known: CRAMP1 [HPRD, SPIKE; PMID 16169070]; JPT2 [HPRD, SPIKE; PMID 16169070]

Intercellular roles and location: intracellular, receptor, transmembrane